maltose 6'-phosphate phosphatase
KEGG ortholog K06896
Symbol: mapP
EC: 3.1.3.90

[Reactions catalysed]
  Maltose 6'-phosphate + H2O <=> Maltose + Orthophosphate (R10486)

[Pathways]
  Starch and sucrose metabolism (map00500)
  Metabolic pathways (map01100)

[Functional classification]
  Enzymes > 3. Hydrolases > 3.1  Acting on ester bonds > 3.1.3  Phosphoric-monoester hydrolases > 3.1.3.90  maltose 6'-phosphate phosphatase

[Cross-references]
  COG: COG3568

[References]
  Mokhtari A et al. Enterococcus faecalis utilizes maltose by connecting two incompatible metabolic routes via a novel maltose 6'-phosphate phosphatase (MapP). Mol Microbiol 88:234-53 (2013) doi:10.1111/mmi.12183
